Cyromazine + H2O <=> N-Cyclopropylammeline + Ammonia
KEGG reaction R06970

Equation:
Cyromazine + H2O <=> N-Cyclopropylammeline + Ammonia

Compounds:
- H2O (C00001, H2O)
- Ammonia (C00014, NH3)
- Cyromazine (C14147, C6H10N6)
- N-Cyclopropylammeline (C14148, C6H9N5O)

Substrate-product pairs:
- Cyromazine / N-Cyclopropylammeline (RC01427)

Pathways:
- Atrazine degradation (map00791)
- Microbial metabolism in diverse environments (map01120)

Enzymes:
- (EC 3.5.4.-)

Comment:
- N-cyclopropylmelamine deaminase
